(14Z,17Z,20Z,23Z,26Z,29Z)-dotriacontahexaenoyl-CoA + malonyl-CoA + H(+) = 3-oxo-(16Z,19Z,22Z,25Z,28Z,31Z)-tetratriacontahexaenoyl-CoA + CO2 + CoA
Rhea reaction RHEA:36983

Left side:
- (14Z,17Z,20Z,23Z,26Z,29Z)-dotriacontahexaenoyl-CoA [(14Z,17Z,20Z,23Z,26Z,29Z)-dotriacontahexaenoyl-CoA(4−)]: CHEBI:74317; formula C53H82N7O17P3S, charge -4; SMILES CC/C=C\C/C=C\C/C=C\C/C=C\C/C=C\C/C=C\CCCCCCCCCCCCC(=O)SCCNC(=O)CCNC(=O)[C@H](O)C(C)(C)COP(=O)([O-])OP(=O)([O-])OC[C@H]1O[C@@H](n2cnc3c(N)ncnc32)[C@H](O)[C@@H]1OP(=O)([O-])[O-]
- malonyl-CoA [malonyl-CoA(5−)]: CHEBI:57384; formula C24H33N7O19P3S, charge -5; SMILES CC(C)(COP(=O)([O-])OP(=O)([O-])OC[C@H]1O[C@@H](n2cnc3c(N)ncnc32)[C@H](O)[C@@H]1OP(=O)([O-])[O-])[C@@H](O)C(=O)NCCC(=O)NCCSC(=O)CC(=O)[O-]
- H(+) [hydron]: CHEBI:15378; formula H, charge 1; SMILES [H+]
Right side:
- 3-oxo-(16Z,19Z,22Z,25Z,28Z,31Z)-tetratriacontahexaenoyl-CoA [(16Z,19Z,22Z,25Z,28Z,31Z)-3-oxotetratriacontahexaenoyl-CoA(4−)]: CHEBI:74318; formula C55H84N7O18P3S, charge -4; SMILES CC/C=C\C/C=C\C/C=C\C/C=C\C/C=C\C/C=C\CCCCCCCCCCCCC(=O)CC(=O)SCCNC(=O)CCNC(=O)[C@H](O)C(C)(C)COP(=O)([O-])OP(=O)([O-])OC[C@H]1O[C@@H](n2cnc3c(N)ncnc32)[C@H](O)[C@@H]1OP(=O)([O-])[O-]
- CO2 [carbon dioxide]: CHEBI:16526; formula CO2, charge 0; SMILES O=C=O
- CoA [coenzyme A(4−)]: CHEBI:57287; formula C21H32N7O16P3S, charge -4; SMILES CC(C)(COP(=O)([O-])OP(=O)([O-])OC[C@H]1O[C@@H](n2cnc3c(N)ncnc32)[C@H](O)[C@@H]1OP(=O)([O-])[O-])[C@@H](O)C(=O)NCCC(=O)NCCS
Reaction SMILES (left to right): CC/C=C\C/C=C\C/C=C\C/C=C\C/C=C\C/C=C\CCCCCCCCCCCCC(=O)SCCNC(=O)CCNC(=O)[C@H](O)C(C)(C)COP(=O)([O-])OP(=O)([O-])OC[C@H]1O[C@@H](N2C=NC3=C2N=CN=C3N)[C@H](O)[C@@H]1OP(=O)([O-])[O-].CC(C)(COP(=O)([O-])OP(=O)([O-])OC[C@H]1O[C@@H](N2C=NC3=C2N=CN=C3N)[C@H](O)[C@@H]1OP(=O)([O-])[O-])[C@@H](O)C(=O)NCCC(=O)NCCSC(=O)CC(=O)[O-].[H+]>>CC/C=C\C/C=C\C/C=C\C/C=C\C/C=C\C/C=C\CCCCCCCCCCCCC(=O)CC(=O)SCCNC(=O)CCNC(=O)[C@H](O)C(C)(C)COP(=O)([O-])OP(=O)([O-])OC[C@H]1O[C@@H](N2C=NC3=C2N=CN=C3N)[C@H](O)[C@@H]1OP(=O)([O-])[O-].O=C=O.CC(C)(COP(=O)([O-])OP(=O)([O-])OC[C@H]1O[C@@H](N2C=NC3=C2N=CN=C3N)[C@H](O)[C@@H]1OP(=O)([O-])[O-])[C@@H](O)C(=O)NCCC(=O)NCCS
Status: approved, chemically balanced.
Gene Ontology function: GO:0009922 fatty acid elongase activity
Specific form of: a very-long-chain acyl-CoA + malonyl-CoA + H(+) = a very-long-chain 3-oxoacyl-CoA + CO2 + CoA (RHEA:32727)

Enzymes curated in Swiss-Prot (4 proteins, 4 organisms):
- Homo sapiens (Human): ELOVL4, Very long chain fatty acid elongase 4 (Q9GZR5; physiological direction left-to-right; curator inference; PMID:23479632)
- Macaca fascicularis (Crab-eating macaque) (Cynomolgus monkey): ELOVL4, Very long chain fatty acid elongase 4 (Q95K73; physiological direction left-to-right; by similarity)
- Macaca mulatta (Rhesus macaque): ELOVL4, Very long chain fatty acid elongase 4 (Q3S8M4; physiological direction left-to-right; by similarity)
- Mus musculus (Mouse): Elovl4, Very long chain fatty acid elongase 4 (Q9EQC4; physiological direction left-to-right; curator inference; PMID:22158834)

Literature: PMID:22158834
